A compound

Properties:
Formula: C41H60O2
Exact mass: 584.4593
Mol weight: 584.91

Reactions:
Anhydrorhodovibrin + H2O <=> this compound (R07522, EC 4.2.1.131)
this compound <=> Hydroxyspirilloxanthin (R07523, EC 1.3.99.27)

Pathways:
Carotenoid biosynthesis (map00906)
Metabolic pathways (map01100)
Biosynthesis of secondary metabolites (map01110)

Modules:
Spirilloxanthin biosynthesis, bacteria, lycopene => spirilloxanthin (M01039)

Classification:
Lipids > PR  Prenol lipids > PR01 Isoprenoids > PR0107 C40 isoprenoids (tetraterpenes)

This compound is Rhodovibrin.
KEGG compound C15878

Cross-references:
PubChem: 47205198
ChEBI: 80149
LIPIDMAPS: LMPR01070136
KNApSAcK: C00022894
J-GLOBAL: J16.334A
